MNXR168876: reaction in the MetaNetX namespace

Reaction: 2 reduced [adrenodoxin] + (25R)-3beta,4beta-dihydroxycholest-5-en-26-al + O2 = 2 oxidized [adrenodoxin] + (25R)-3beta,4beta-dihydroxycholest-5-en-26-oate + H2O
Not balanced or not checked.
Compounds:
- reduced [adrenodoxin] (MNXM1091352; rheaG:9998)
- (25R)-3beta,4beta-dihydroxycholest-5-en-26-al (MNXM145955; chebi:86115), C27H44O3, charge 0, SMILES C[C@H](CCC[C@@H](C)C=O)[C@H]1CC[C@H]2[C@@H]3CC=C4[C@@H](O)[C@@H](O)CC[C@]4(C)[C@H]3CC[C@]12C
- O2 (MNXM735438; chebi:15379), O2, charge 0, SMILES O=O
- oxidized [adrenodoxin] (MNXM1091353; rheaG:9999)
- (25R)-3beta,4beta-dihydroxycholest-5-en-26-oate (MNXM728889; chebi:86116), C27H43O4, charge -1, SMILES C[C@H](CCC[C@@H](C)[C@H]1CC[C@H]2[C@@H]3CC=C4[C@@H](O)[C@@H](O)CC[C@]4(C)[C@H]3CC[C@]12C)C(=O)[O-]
- H2O (WATER; mnx:WATER), H2O, charge 0, SMILES [H]O[H]

The same reaction in each source database:
- Rhea 46436: (25R)-3beta,4beta-dihydroxycholest-5-en-26-al + 2 reduced [adrenodoxin] + O2 + H(+) = (25R)-3beta,4beta-dihydroxycholest-5-en-26-oate + 2 oxidized [adrenodoxin] + H2O
